MerR regulon
Ralstonia eutropha JMP134, RegPrecise 3

Biological process: Mercury resistance
Effector: Mercury ion, (Hg2+)
Regulator family: MerR
Regulator locus tag: pJP4_53, Reut_D6498
Regulog: MerR - Ralstonia
Regulator type: Transcription factor
Regulation mode: activator
Size: 10 genes in 2 operons
Method: comparative genomics reconstruction; positions are relative to the first gene's start codon

Regulated operons:
Operon merT-merP-merA-merD-merE
  Site: ACTCCGTACATGAGTACGGAAG at -63 (score 6.3)
  merT (Reut_D6497): Mercury uptake inner membane protein
  merP (Reut_D6496): Periplasmic mercury (+2) binding protein
  merA (Reut_D6495): Mercuric ion reductase (EC 1.16.1.1)
  merD (Reut_D6494): Mercuric resistance operon coregulator
  merE (Reut_D6493): Putative mercury resistance protein
Operon merT-merP-merA-merD-merE
  Site: ACTCCGTACATGAGTACGGAAG at -63 (score 6.3)
  merT (pJP4_52): Mercury uptake inner membane protein
  merP (pJP4_51): Periplasmic mercury (+2) binding protein
  merA (pJP4_50): Mercuric ion reductase (EC 1.16.1.1)
  merD (pJP4_49): Mercuric resistance operon coregulator
  merE (pJP4_48): Putative mercury resistance protein
